Regulation of insulin sensitivity by electrophiles through adduction and inhibition of PTP1B
Formation and Signaling Actions of Electrophilic Lipids. Francisco J. Schopfer, et al. Chem Rev. ;111(10):5997-6021. PMC3294277, F8

Regulation of insulin sensitivity by electrophiles through adduction and inhibition of PTP1B. Phosphatases play a critical role in maintaining cellular homeostasis by regulating and limiting phosphorylation and downstream signaling. In particular, the insulin receptor and its signaling pathway are tightly regulated by phosphorylation and dephosphorylation reactions. Activation of the insulin receptor leads to its phosphorylation and triggers the phosphorylation of the IRS protein family, resulting in downstream activation of kinases and modulation of metabolic enzymes and pathways. PTP1B exerts a tight control of these phosphorylation events. Adduction of PTP1B by electrophiles at the catalytic cysteine results in catalytic inhibition, prolonging the effects and intensity of regulated pathways, thus impacting glucose homeostasis and insulin sensitivity. Electrophiles modulate this pathway both directly (through covalent binding to PTP1B) and indirectly (through activation of the general metabolic regulator PPARγ).

Text mining of the figure suggests these Homo sapiens genes: IARS1, IRS1, IRS2, IRS4, PTPN1, KRAS, HRAS, NRAS, PIK3CA, PIK3CB, PIK3CD, PIK3CG, PIK3R3, PIK3R4, PIK3R5, PIK3R6, PIK3R1, PIK3R2, MAP2K7, MAP2K1, MAP2K2, AKT1, PTK2B, AKT2, AKT3
